Organism: Homo sapiens
Specific function: Negatively regulates periodontal ligament (PDL) differentiation and mineralization to ensure that the PDL is not ossified and to maintain homeostasis of the tooth-supporting system. Inhibits BMP2-induced cytodifferentiation of PDL cells by preventing its binding to BMPR1B/BMP type-1B receptor, resulting in inhibition of BMP-dependent activation of SMAD proteins (By similarity). Critical regulator of TGF-beta in articular cartilage and plays an essential role in cartilage homeostasis and osteoarthritis (OA) pathogenesis. Negatively regulates chondrogenesis in the articular cartilage by blocking the TGF-beta/receptor interaction on the cell surface and inhibiting the canonical TGF-beta/Smad signal. Binds calcium and plays a role in osteoblast-driven collagen biomineralization activity.
Domains: LRRNT (PF01462), LRR_8 (PF13855)

Associated metabolites
TGF-beta

Gene Ontology
Biological process: negative regulation of transforming growth factor beta receptor signaling pathway; bone mineralization; negative regulation of tooth mineralization
Cellular component: extracellular space; extracellular matrix; collagen-containing extracellular matrix
Molecular function: calcium ion binding; collagen binding

References
PMID 19159218, PMID 14702039, PMID 15164053, PMID 12975309, PMID 17827158, PMID 11152692, PMID 11587855, PMID 11152695, PMID 15640800, PMID 18304494

Protein: Asporin (gene ASPN, UniProt Q9BXN1, HMDBP14517); also called Periodontal ligament-associated protein 1, PLAP-1